Organism: Aquifex aeolicus (strain VF5)

Member: 2-dehydro-3-deoxyphosphooctonate aldolase, gene kdsA (aq_085), UniProt O66496, EC 2.5.1.55
  D-arabinose 5-phosphate + phosphoenolpyruvate + H2O = 3-deoxy-alpha-D-manno-2-octulosonate-8-phosphate + phosphate [RHEA:14053]
  Location: Cytoplasm
Member: 3-deoxy-manno-octulosonate cytidylyltransferase, gene kdsB (aq_692), UniProt O66914, EC 2.7.7.38
  3-deoxy-alpha-D-manno-oct-2-ulosonate + CTP = CMP-3-deoxy-beta-D-manno-octulosonate + diphosphate [RHEA:23448]
  Location: Cytoplasm
  Function: Activates KDO (a required 8-carbon sugar) for incorporation into bacterial lipopolysaccharide in Gram-negative bacteria.
  Evidence for the pathway: by sequence model

Pathway: lipopolysaccharide biosynthesis (bacterial outer membrane biogenesis) in Aquifex aeolicus (strain VF5).
